Pathway: D-glycero-D-manno-heptose 7-phosphate biosynthesis
Organism: Methylococcus capsulatus (strain ATCC 33009 / NCIMB 11132 / Bath)

Class: Carbohydrate biosynthesis

Sub-pathway: D-glycero-alpha-D-manno-heptose 7-phosphate and D-glycero-beta-D-manno-heptose 7-phosphate from sedoheptulose 7-phosphate
Step 1 of 1: Phosphoheptose isomerase, gene gmhA (MCA0183), UniProt Q60CC5, EC 5.3.1.28
  2 D-sedoheptulose 7-phosphate = D-glycero-alpha-D-manno-heptose 7-phosphate + D-glycero-beta-D-manno-heptose 7-phosphate [RHEA:27489]
  Cofactors: Zn(2+)
  Location: Cytoplasm
  Evidence for the pathway: by sequence model
